YER034W (SGD:S000000836)
GO-CAM causal activity model. Organism: Saccharomyces cerevisiae S288C.

Annotated activities:
- YER034W has no recorded biological process [no data found: GO_REF:0000015]
- YER034W has no recorded molecular function [no data found: GO_REF:0000015]
Other statements:
- YER034W (located in cytoplasm) [high throughput direct assay: PMID 14562095]
- YER034W (located in nucleus) [high throughput direct assay: PMID 14562095]